MNXR150514: dienelactone hydrolase

Reaction: 3-Chloro-2-methylmaleylacetate = 3-Chloro-2-methyldienelactone + H2O
Mass and charge balanced.
Compounds:
- 3-Chloro-2-methylmaleylacetate (MNXM6788; chebi:81661), C7H7ClO5, charge 0, SMILES C/C(C(=O)O)=C(\Cl)C(=O)CC(=O)O
- 3-Chloro-2-methyldienelactone (MNXM741551; chebi:81660), C7H5ClO4, charge 0, SMILES CC1=C(Cl)/C(=C/C(=O)O)OC1=O
- H2O (WATER; mnx:WATER), H2O, charge 0, SMILES [H]O[H]
EC numbers: 3.1.1.45 (carboxymethylenebutenolidase)

The same reaction in each source database:
- KEGG R09220 (dienelactone hydrolase): 3-Chloro-2-methyldienelactone + H2O <=> 3-Chloro-2-methylmaleylacetate
